Variant: SLC26A4 mutation
KEGG variant 5172v1, Homo sapiens
Type: Loss of function
Gene: SLC26A4  pendrin

[Variations]
* mutations; OmimVar: 605646

[Networks]
* TRH-TSH-TH signaling (nt06322)

[Diseases]
* Thyroid dyshormonogenesis (H00251)

[References]
* Coyle B et al. Molecular analysis of the PDS gene in Pendred syndrome. Hum Mol Genet 7:1105-12 (1998) PMID:9618167
* Napiontek U et al. Intrafamilial variability of the deafness and goiter phenotype in Pendred syndrome caused by a T416P mutation in the SLC26A4 gene. J Clin Endocrinol Metab 89:5347-51 (2004) doi:10.1210/jc.2004-1013
* Kwak MJ. Clinical genetics of defects in thyroid hormone synthesis. Ann Pediatr Endocrinol Metab 23:169-175 (2018) doi:10.6065/apem.2018.23.4.169
* Targovnik HM et al. Iodide handling disorders (NIS, TPO, TG, IYD). Best Pract Res Clin Endocrinol Metab 31:195-212 (2017) doi:10.1016/j.beem.2017.03.006
* Grasberger H and Refetoff S. Genetic causes of congenital hypothyroidism due to dyshormonogenesis. Curr Opin Pediatr 23:421-8 (2011) doi:10.1097/MOP.0b013e32834726a4
